Curated chemical-gene interactions, Comparative Toxicogenomics Database
Organism: Rattus norvegicus

The compound binds to protein:
- Cyp1a2 (PMID 21732699)

Compound: benzyl selenocyanate (MeSH C054108)
